Regulog: SusR2 - Bacteroidaceae
Species: Bacteroidaceae
Database: RegPrecise 3
Biological process: Starch utilization
Regulator family: [Other]
Regulator type: Transcription factor
Regulation mode: repressor
Genomes: Bacteroides thetaiotaomicron VPI-5482 (5 genes); Bacteroides ovatus ATCC 8483 (5 genes); Bacteroides uniformis ATCC 8492 (7 genes); Bacteroides stercoris ATCC 43183 (6 genes); Bacteroides cellulosilyticus DSM 14838 (2 genes)
Most common sites: AAATCCACTACTTTTTTAGC, TAAACCACTATATTTTTGCT, AAAATCACTACTTTTTTAGT, TAAATCACTATATTTTTGCT, ATTTTCACTACTTTTTTAGT, TAAACCACTACTTTTTTACT

Regulated gene orthologs, most conserved first:
- susC2 (SusC2, outer membrane protein involved in starch binding): 5 of 5 genomes (BT3090, BACOVA_02787, BACUNI_01942, BACSTE_01926, BACCELL_04952)
- susD2 (SusD2, outer membrane protein involved in starch binding): 5 of 5 genomes (BT3089, BACOVA_02786, BACUNI_01943, BACSTE_01925, BACCELL_04951)
- susE2 (Outer membrane protein SusE2): 4 of 5 genomes (BT3088, BACOVA_02785, BACUNI_01945, BACSTE_01924)
- gaa (Glucan 1,3-alpha-glucosidase (EC 3.2.1.84)): 4 of 5 genomes (BT3086, BACOVA_02783, BACUNI_01947, BACSTE_01922)
- dexA (Dextranase (EC 3.2.1.11)): 3 of 5 genomes (BT3087, BACOVA_02784, BACUNI_01946)
- susB2 (Alpha-glucosidase SusB2 (EC 3.2.1.20)): 2 of 5 genomes (BACUNI_01948, BACSTE_01921)
- agaL (Alpha-galactosidase): 1 of 5 genomes (BACSTE_01923)
